A compound

[Properties]
  Formula: C10H16
  Exact mass: 136.1252
  Mol weight: 136.23

[Classification]
  Lipids > PR  Prenol lipids > PR01 Isoprenoids > PR0102 C10 isoprenoids (monoterpenes) > PR010209 Menthane monoterpenoids
  Phytochemical compounds > Terpenoids > Monoterpenoids (C10) > Cyclic monoterpenes

Name of this compound: Limonene
KEGG compound C06078
Also called: Dipentene; dl-Limonene; Cajeputene; Kautschin

[Comment]
  (+)-Limonene
  (-)-Limonene

[Cross-references]
  CAS: 138-86-3
  PubChem: 8344
  KNApSAcK: C00000823 C00003043
  NIKKAJI: J2.532A
